Representation of the adherens junction pathway map from KEGG
Impact of Cadmium on Intracellular Zinc Levels in HepG2 Cells: Quantitative Evaluations and Molecular Effects. Chiara Urani, et al. Biomed Res Int. 2015;2015:949514. PMC4538774, F4

Representation of the adherens junction pathway map from KEGG. Upregulated genes in HepG2 cells by 10 μM Cd treatment for 24 hrs are colored in the signaling pathway map.

Possible Homo sapiens genes, matched automatically to the figure's text: CDH1, SRC, CDC42, LMO7, CTNNB1, RHOA, IQGAP1, FER, IGF1R, INSR, FGFR1, SMAD3, SMAD4, NLK
